K3W4P8
Organism: Mus musculus

Ligands in cell-cell communication lists:
Calm1 (Calmodulin-1): listed by OmniPath ligrecextra; PMID 32196115